24,25-Dihydrolanosterol + NADPH <=> 4alpha-Methylcholesta-8-en-3beta-ol + NADP+
KEGG reaction R04670

Equation
24,25-Dihydrolanosterol + NADPH <=> 4alpha-Methylcholesta-8-en-3beta-ol + NADP+

Compounds
- NADPH (C00005, C21H30N7O17P3)
- NADP+ (C00006, C21H29N7O17P3)
- 24,25-Dihydrolanosterol (C05109, C30H52O)
- 4alpha-Methylcholesta-8-en-3beta-ol (C05110, C28H48O)

Substrate-product pairs
- NADPH / NADP+ (RC00001)
- 24,25-Dihydrolanosterol / 4alpha-Methylcholesta-8-en-3beta-ol (RC01953)

Comment
- methylsterol demethylase
- incomplete reaction
